Fabp1, Ppara mouse PMID:23747828
GO-CAM causal activity model. Organism: Mus musculus.

Activities:
1. activity of Fabp1 [mutant phenotype: PMID 23747828]
   is causally upstream of or within fatty acid beta-oxidation [mutant phenotype: PMID 23747828]
2. activity of Ppara [mutant phenotype: PMID 23747828]
   is causally upstream of or within fatty acid beta-oxidation [mutant phenotype: PMID 23747828]
3. activity of Fabp1 [mutant phenotype: PMID 23747828]
   is causally upstream of or within gene expression [mutant phenotype: PMID 23747828]
4. activity of Ppara [mutant phenotype: PMID 23747828]
   is causally upstream of or within gene expression [mutant phenotype: PMID 23747828]
5. activity of Fabp1 [direct assay: PMID 23747828]
   occurs in: nucleus [PMID 23747828]
6. activity of Fabp1 [direct assay: PMID 23747828]
   occurs in: cytosol [PMID 23747828]

Gene products: Fabp1, Ppara